Caption: Proposed model for the synergistic inhibitory effect of Phe on translational mechanisms and protein synthesis in PA cells of dairy calves. We suggest that this effect is conveyed via mTOR signal pathway, especially 4EBP1 and S6K1 phosphorylation.
Paper: Phenylalanine regulates initiation of digestive enzyme mRNA translation in pancreatic acinar cells and tissue segments in dairy calves. Long Guo, et al. Biosci Rep. 2018 Feb 28;38(1):BSR20171189. PMC5784178, F8
Pathway figure: Phenylalanine regulates initiation of digestive enzyme mRNA translation in pancreatic acinar cells and tissue segments in dairy calves
